toll-like receptor pathway

Organism: Homo sapiens
Source: BioCarta (as imported by the Pathway Interaction Database) tollpathway

Outcomes:
- protein ubiquitination: positive regulators: MEKK1 (MAP3K1) {active}
- protein ubiquitination: positive regulators: IKK2/IKK3/IKK1 {active}
- apoptosis: positive regulators: PGN/PGRP

Steps (the source gives no order; links and order are inferred where one step's product is used by another):

1.
Inputs: Tak1/TAB1/TAB2
Outputs: Tak1/TAB1/TAB2 {active}
Enzyme or catalyst: TRAF6 {active}
Where:
  Tak1/TAB1/TAB2 = complex of TAB2, TAK1 (MAP3K7), TAB1
  Tak1/TAB1/TAB2 {active} = complex of TAB2, TAK1 (MAP3K7), TAB1
Next: step 9, step 6, step 2

2.
Inputs: MKK4 (MAP2K4)
Outputs: MKK4 (MAP2K4) {active}
Enzyme or catalyst: Tak1/TAB1/TAB2 {active}
Next: step 3

3.
Inputs: JNK (MAPK8)
Outputs: JNK (MAPK8) {active}
Location: cytoplasm
Enzyme or catalyst: MKK4 (MAP2K4) {active}
Next: step 4

4. Transport
Inputs: JNK (MAPK8) {active} [cytoplasm]
Outputs: JNK (MAPK8) {active} [nucleus]
Next: step 5

5.
Inputs: AP-1
Outputs: AP-1 {active}
Location: nucleus
Enzyme or catalyst: JNK (MAPK8) {active}
Where:
  AP-1 = complex of c-JUN, c-FOS
  AP-1 {active} = complex of c-FOS, c-JUN
Next: step 17, apoptosis

6.
Inputs: MEK6 (MAP2K6) + MEK3 (MAP2K3)
Outputs: MEK3 (MAP2K3) {active} + MEK6 (MAP2K6) {active}
Enzyme or catalyst: Tak1/TAB1/TAB2 {active}
Next: step 7

7.
Inputs: p38 (MAPK14)
Outputs: p38 (MAPK14) {active}
Enzyme or catalyst: MEK6 (MAP2K6) {active} | MEK3 (MAP2K3) {active}
Next: step 8

8.
Inputs: ELK-1 (ELK1)
Outputs: ELK-1 (ELK1) {active}
Location: nucleus
Enzyme or catalyst: p38 (MAPK14) {active}
Next: step 17

9.
Inputs: MAP3K14
Outputs: MAP3K14 {active}
Enzyme or catalyst: Tak1/TAB1/TAB2 {active}
Next: step 10

10.
Inputs: IKK2/IKK3/IKK1
Outputs: IKK2/IKK3/IKK1 {active}
Enzyme or catalyst: MAP3K14 {active}
Where:
  IKK2/IKK3/IKK1 = complex of IKK-beta (IKBKB), IKK-alpha (CHUK), IKK3 (IKBKG)
  IKK2/IKK3/IKK1 {active} = complex of IKK-beta (IKBKB), IKK-alpha (CHUK), IKK3 (IKBKG)
Next: protein ubiquitination

11.
Inputs: ECSIT
Outputs: ECSIT {active}
Enzyme or catalyst: TRAF6 {active}
Next: step 12

12.
Inputs: MEKK1 (MAP3K1)
Outputs: MEKK1 (MAP3K1) {active}
Enzyme or catalyst: ECSIT {active}
Next: step 13, protein ubiquitination

13.
Inputs: IKK2/IKK3/IKK1
Outputs: IKK2/IKK3/IKK1 {active}
Enzyme or catalyst: MEKK1 (MAP3K1) {active}
Next: protein ubiquitination

14. Transport
Inputs: EPA (Eicosapentaenoic Acid) [extracellular region]
Outputs: EPA (Eicosapentaenoic Acid) [cytoplasm]
Next: step 15

15.
Inputs: PPAR-alpha (PPARA)
Outputs: PPAR-alpha (PPARA) {active}
Enzyme or catalyst: EPA (Eicosapentaenoic Acid) [cytoplasm]
Next: step 16

16. Transport
Inputs: NF-kappa-B {form 2} [cytoplasm]
Outputs: NF-kappa-B {form 2} [nucleus]
Negative regulators: PPAR-alpha (PPARA) {active}
Where:
  NF-kappa-B {form 2} = complex of p50, RELA
Next: step 17, apoptosis

17. Gene expression
Positive regulators: NF-kappa-B {form 2} [nucleus] | ELK-1 (ELK1) {active} [nucleus] | AP-1 {active} [nucleus]

18.
Inputs: R848 [extracellular region] + TLR7/TLR7/MYD88/IRAK
Outputs: R848/TLR7/TLR7/MYD88/IRAK
Where:
  TLR7/TLR7/MYD88/IRAK = complex of 2 TLR7, IRAK (IRAK1), MYD88
  R848/TLR7/TLR7/MYD88/IRAK = complex of 2 TLR7, IRAK (IRAK1), MYD88, R848
Next: step 19

19.
Inputs: TRAF6
Outputs: TRAF6 {active}
Enzyme or catalyst: R848/TLR7/TLR7/MYD88/IRAK

20.
Inputs: TLR3/TLR3/MYD88/IRAK + Polyinosine-polycytidylic acid [Poly (I:c)] [extracellular region]
Outputs: Poly (I:c)TLR3/TLR3/MYD88/IRAK
Where:
  TLR3/TLR3/MYD88/IRAK = complex of IRAK (IRAK1), MYD88, 2 TLR3
  Poly (I:c)TLR3/TLR3/MYD88/IRAK = complex of IRAK (IRAK1), MYD88, Polyinosine-polycytidylic acid [Poly (I:c)], 2 TLR3
Next: step 21

21.
Inputs: TRAF6
Outputs: TRAF6 {active}
Enzyme or catalyst: Poly (I:c)TLR3/TLR3/MYD88/IRAK

22. Complex assembly
Inputs: PGRP (PGLYRP1) + (PGN) peptidoglycan
Outputs: PGN/PGRP
Where:
  PGN/PGRP = complex of (PGN) peptidoglycan, PGRP (PGLYRP1)
Next: apoptosis

23.
Inputs: TLR9/TLR9/MYD88/IRAK + CpG DNA [extracellular region]
Outputs: CpG DNA/TLR9/TLR9/MYD88/IRAK
Where:
  TLR9/TLR9/MYD88/IRAK = complex of 2 TLR9, IRAK (IRAK1), MYD88
  CpG DNA/TLR9/TLR9/MYD88/IRAK = complex of 2 TLR9, IRAK (IRAK1), MYD88, CpG DNA
Next: step 24

24.
Inputs: TRAF6
Outputs: TRAF6 {active}
Enzyme or catalyst: CpG DNA/TLR9/TLR9/MYD88/IRAK

25.
Inputs: imiquimod [extracellular region] + TLR7/TLR7/MYD88/IRAK
Outputs: Imiquimod/TLR7/TLR7/MYD88/IRAK
Where:
  Imiquimod/TLR7/TLR7/MYD88/IRAK = complex of 2 TLR7, IRAK (IRAK1), MYD88, imiquimod
Next: step 26

26.
Inputs: TRAF6
Outputs: TRAF6 {active}
Enzyme or catalyst: Imiquimod/TLR7/TLR7/MYD88/IRAK

27. Complex assembly
Inputs: TLR2/TLR 6 activating compounds [extracellular region] + CD14 + TLR2/TLR2/MYD88/IRAK
Outputs: TLR2/TLR6 activating compounds/TLR2/TLR2/MYD88/IRAK/CD14
Where:
  TLR2/TLR2/MYD88/IRAK = complex of IRAK (IRAK1), MYD88, 2 TLR2
  TLR2/TLR6 activating compounds/TLR2/TLR2/MYD88/IRAK/CD14 = complex of TLR2/TLR 6 activating compounds, IRAK (IRAK1), CD14, MYD88, 2 TLR2
Next: step 28

28.
Inputs: TRAF6
Outputs: TRAF6 {active}
Enzyme or catalyst: TLR2/TLR6 activating compounds/TLR2/TLR2/MYD88/IRAK/CD14

29. Complex assembly
Inputs: lipopolysaccharide [extracellular region] + CD14 + TLR4/TLR4/TIRAP/TOLLIP/MYD88/IRAK/PKR/MD-2
Outputs: LPS/TLR4/TLR4/TIRAP/TOLLIP/PKR/MYD88/IRAK/MD-2/CD14
Where:
  TLR4/TLR4/TIRAP/TOLLIP/MYD88/IRAK/PKR/MD-2 = complex of PRKR (EIF2AK2), IRAK (IRAK1), MD-2 (LY96), MYD88, 2 TLR4, TIRAP, TOLLIP
  LPS/TLR4/TLR4/TIRAP/TOLLIP/PKR/MYD88/IRAK/MD-2/CD14 = complex of PRKR (EIF2AK2), IRAK (IRAK1), MD-2 (LY96), MYD88, 2 TLR4, lipopolysaccharide, TIRAP, CD14, TOLLIP
Next: step 30

30.
Inputs: TRAF6
Outputs: TRAF6 {active}
Enzyme or catalyst: LPS/TLR4/TLR4/TIRAP/TOLLIP/PKR/MYD88/IRAK/MD-2/CD14

31. Complex assembly
Inputs: TLR2/TLR 6 activating compounds [extracellular region] + CD14 + TLR2/TLR6/MYD88/IRAK
Outputs: TLR2/TLR6 activating compounds/TLR2/TLR6/MYD88/IRAK/CD14
Where:
  TLR2/TLR6/MYD88/IRAK = complex of IRAK (IRAK1), MYD88, TLR2, TLR6
  TLR2/TLR6 activating compounds/TLR2/TLR6/MYD88/IRAK/CD14 = complex of TLR2/TLR 6 activating compounds, IRAK (IRAK1), CD14, MYD88, TLR6, TLR2
Next: step 32

32.
Inputs: TRAF6
Outputs: TRAF6 {active}
Enzyme or catalyst: TLR2/TLR6 activating compounds/TLR2/TLR6/MYD88/IRAK/CD14

Members (34): CD14, CHUK, ECSIT, EIF2AK2, ELK1, FOS, IKBKB, IKBKG, IRAK1, JUN, LY96, MAP2K3, MAP2K4, MAP2K6, MAP3K1, MAP3K14, MAP3K7, MAPK14, MAPK8, MYD88, PGLYRP1, PPARA, RELA, TAB1, TAB2, TIRAP, TLR2, TLR3, TLR4, TLR6, TLR7, TLR9, TOLLIP, TRAF6